MNXR160910: Phospholipase A2 (18:1(9Z)/22:6(4Z,7Z,10Z,13Z,16Z,19Z)) (phosphatidylcholine)

Reaction: 1-18:1(9Z)-2-lysophosphatidylcholine + (4Z,7Z,10Z,13Z,16Z,19Z)-docosahexaenoate = Phosphatidylcholine(18:1(9Z)/22:6(4Z,7Z,10Z,13Z,16Z,19Z)) + H2O
Not balanced or not checked.

The same reaction in each source database:
- BiGG PLA2PC_OLE_DHA_c (Phospholipase A2 (18:1(9Z)/22:6(4Z,7Z,10Z,13Z,16Z,19Z)) (phosphatidylcholine)): H+ + Cervonic acid, C22:6 n-3 + 1-18:1(9Z)-2-lysophosphatidylcholine = H2O H2O + Phosphatidylcholine(18:1(9Z)/22:6(4Z,7Z,10Z,13Z,16Z,19Z))
